Lipopolysaccharide biosynthesis in Porphyromonas gingivalis (strain ATCC 33277 / DSM 20709 / CIP 103683 / JCM 12257 / NCTC 11834 / 2561)

Class: Bacterial outer membrane biogenesis

Member: 3-deoxy-manno-octulosonate cytidylyltransferase, gene kdsB (PGN_1750), UniProt B2RLM4, EC 2.7.7.38
  3-deoxy-alpha-D-manno-oct-2-ulosonate + CTP = CMP-3-deoxy-beta-D-manno-octulosonate + diphosphate [RHEA:23448]
  Location: Cytoplasm
  Function: Activates KDO (a required 8-carbon sugar) for incorporation into bacterial lipopolysaccharide in Gram-negative bacteria.
  Evidence for the pathway: by sequence model
